Biotin biosynthesis in Pseudomonas putida (strain GB-1)

Class: Cofactor biosynthesis

Member: 8-amino-7-oxononanoate synthase, gene bioF (PputGB1_0393), UniProt B0KJ54, EC 2.3.1.47
  6-carboxyhexanoyl-[ACP] + L-alanine + H(+) = (8S)-8-amino-7-oxononanoate + holo-[ACP] + CO2 [RHEA:42288]
  Cofactors: pyridoxal 5'-phosphate
  Function: Catalyzes the decarboxylative condensation of pimeloyl-[acyl-carrier protein] and L-alanine to produce 8-amino-7-oxononanoate (AON), [acyl-carrier protein], and carbon dioxide.
  Evidence for the pathway: by sequence model

Sub-pathway: biotin from 7,8-diaminononanoate
Step 2 of 2: Biotin synthase, gene bioB (PputGB1_0392), UniProt B0KJ53, EC 2.8.1.6
  (4R,5S)-dethiobiotin + (sulfur carrier)-SH + 2 reduced [2Fe-2S]-[ferredoxin] + 2 S-adenosyl-L-methionine = (sulfur carrier)-H + biotin + 2 5'-deoxyadenosine + 2 L-methionine + 2 oxidized [2Fe-2S]-[ferredoxin] [RHEA:22060]
  Cofactors: [4Fe-4S] cluster, [2Fe-2S] cluster
  Evidence for the pathway: by sequence model
